2 reactions in ModelSEED biochemistry, ordered through shared intermediates.

1. rxn04161 | chlorophyllide-a:phytyl-diphosphate phytyltransferase | 2 H+ + Chlorophyllide + Phytyl diphosphate <=> PPi + Chlorophyll a | EC 2.5.1.62
2. rxn41329 | unnamed reaction | Chlorophyllide + 2 Oxidized-ferredoxins <=> 2 H+ + 2 Reduced-ferredoxins | EC 1.3.7.13

Name of this MetaCyc pathway: chlorophyll a biosynthesis III
Classes: Chlorophyll a Biosynthesis; Chlorophyll Biosynthesis; Porphyrin Compound Biosynthesis; Cofactor, Prosthetic Group, Electron Carrier, and Vitamin Biosynthesis